TAS2R40: pathway-derived functional interactions
Reactome functional interaction network. Organism: Homo sapiens.

TAS2R40 is functionally linked, without direction, to [same complex, shared input] GNAI1, GNAI2, GNAI3, GNAT3, GNB1, GNG2.
TAS2R40 is functionally linked, without direction, to [same complex] GNB3, GNG13.
TAS2R40 is inhibited by (-) [inhibition] GPSM1, GPSM3.